# homeobox protein HoxA/B/C/D4
KEGG ortholog K09304
Symbol: HOX_4

Functional classification
- KEGG Orthology (KO) > Brite Hierarchies > Protein families: genetic information processing > Transcription factors
- Transcription factors > Eukaryotic type > Helix-turn-helix > Homeo domain ANTP: HOXL

Genes in model organisms
- Homo sapiens (human): HOXA4, HOXB4, HOXC4, HOXD4
- Mus musculus (house mouse): Hoxa4, Hoxb4, Hoxc4, Hoxd4
- Drosophila melanogaster (fruit fly): Dfd
- Rattus norvegicus (rat): Hoxa4, Hoxc4, Hoxd4, Hoxb4
- Danio rerio (zebrafish): hoxd4a, hoxb4a, hoxc4a, hoxa4a

References
- Viviano CM et al. Multiple levels of regulation exist for expression of the Hoxa-4 (Hox-1.4) gene in the mouse testis. Cell Mol Biol Res 39:483-95 (1993) PMID:7909702
- Graham A et al. Characterization of a murine homeo box gene, Hox-2.6, related to the Drosophila Deformed gene. Genes Dev 2:1424-38 (1988) PMID:2463210
- Geada AM et al. Sequence and embryonic expression of the murine Hox-3.5 gene. Development 116:497-506 (1992) PMID:1363091
- Rambaldi I et al. A proline-rich transcriptional activation domain in murine HOXD-4 (HOX-4.2). Nucleic Acids Res 22:376-82 (1994) PMID:7907418
